# HOXA5 (homeobox A5)

Organism: Homo sapiens
Source: OmniPath curated transcription factor targets

Targets, with the resources that list them (5):
- ARHGEF1 (Rho guanine nucleotide exchange factor 1): CollecTRI, DoRothEA, TRRUST; PMID 17379095
- MLH1 (mutL homolog 1): CollecTRI, DoRothEA, ExTRI, HTRI, HTRIdb, JASPAR, PAZAR, TFactS; PMID 16756717
- PGR (progesterone receptor): CollecTRI, DoRothEA, DoRothEA-A, ExTRI, FANTOM4, NTNU.Curated, PAZAR, TFactS, TRRUST; PMID 10875927
- PTN (pleiotrophin): CollecTRI, DoRothEA, DoRothEA-A, ExTRI, HTRI, HTRIdb, PAZAR, TFactS, TRRUST; PMID 15757903
- TH (tyrosine hydroxylase): CollecTRI, DoRothEA, RegNetwork, TRED, TRRUST; PMID 12670698
